aspyridone A (cpd35868) in ModelSEED biochemistry

formula C19H22NO4, charge -1, mass 328.387; SMILES CC[C@H](C)C[C@H](C)C(=O)c1c(O)[n-]cc(-c2ccc(O)cc2)c1=O; InChIKey UUZVNGPLQNCUHV-RYUDHWBXSA-M

MetaCyc CPD-17148

Formed in:
- O2 + H+ + NADH-P-OR-NOP + preaspyridone A <=> 2 H2O + NAD-P-OR-NOP + aspyridone A (rxn47670)
- O2 + Reduced flavin + preaspyridone A <=> 2 H2O + H+ + Flavin + aspyridone A (rxn60336)